NCOA6, nuclear receptor coactivator 6 (Homo sapiens)
====================================================

Lipid-related gene in the LIPID MAPS Proteome Database (LMP002289). Gene ID 23054. UniProt Q14686.

Synonyms: AIB3; ASC2; NRC; PRIP; RAP250; TRBP
Map Location: 20q11
Summary: The protein encoded by this gene is a transcriptional coactivator that can interact with nuclear hormone receptors to enhance their transcriptional activator functions. This protein has been shown to be involved in the hormone-dependent coactivation of several receptors, including prostanoid, retinoid, vitamin D3, thyroid hormone, and steroid receptors. Alternatively spliced transcript variants encoding different isoforms have been described for this gene. [provided by RefSeq, Jun 2011]
Function: Nuclear receptor coactivator that directly binds nuclear receptors and stimulates the transcriptional activities in a hormone-dependent fashion. Coactivates expression in an agonist- and AF2-dependent manner. Involved in the coactivation of different nuclear receptors, such as for steroids (GR and ERs), retinoids (RARs and RXRs), thyroid hormone (TRs), vitamin D3 (VDR) and prostanoids (PPARs). Probably functions as a general coactivator, rather than just a nuclear receptor coactivator. May also be involved in the coactivation of the NF-kappa-B pathway. May coactivate expression via a remodeling of chromatin and its interaction with histone acetyltransferase proteins.
Ptm: Phosphorylated by PRKDC.
Ptm: Phosphorylation on Ser-884 leads to a strong decrease in binding to ESR1 and ESR2. {ECO
Subcellular Location: Nucleus.
Subunit: Monomer and homodimer. Interacts with RBM39 (By similarity). Interacts in vitro with the basal transcription factors GTF2A and TBP, suggesting an autonomous transactivation function. Interacts with NCOA1, CRSP3, RBM14, the histone acetyltransferases EP300 and CREBBP, and with the methyltransferases NCOA6IP and PRMT2/HRMT1L1. Component of the MLL2/3 complex (also named ASCOM complex), at least composed of KMT2D/MLL2 or KMT2C/MLL3, ASH2L, RBBP5, WDR5, NCOA6, DPY30, KDM6A, PAXIP1/PTIP, PAGR1 and alpha- and beta-tubulin. Interacts with ZNF335; may enhance ligand-dependent transcriptional activation by nuclear hormone receptors. {ECO
Tissue Specificity: Ubiquitous. Highly expressed in brain, prostate, testis and ovary; weakly expressed in lung, thymus and small intestine.
Reactome pathways: Activation of gene expression by SREBF (SREBP); RORA activates circadian gene expression; Transcriptional activation of mitochondrial biogenesis; YAP1- and WWTR1 (TAZ)-stimulated gene expression
GO function: chromatin binding (ISS); enzyme binding (IPI); estrogen receptor binding (TAS); ligand-dependent nuclear receptor transcription coactivator activity (IPI); retinoid X receptor binding (TAS); thyroid hormone receptor binding (IDA); transcription coactivator activity (IDA)
GO process: brain development (ISS); cellular lipid metabolic process (TAS); cellular response to DNA damage stimulus (IDA); DNA recombination (NAS); DNA repair (NAS); DNA replication (NAS); DNA-templated transcription, initiation (IDA); glucocorticoid receptor signaling pathway (NAS); heart development (ISS); intracellular estrogen receptor signaling pathway (NAS); labyrinthine layer blood vessel development (IEA); myeloid cell differentiation (IDA); positive regulation of transcription, DNA-templated (TAS); positive regulation of transcription from RNA polymerase II promoter (IDA); response to hormone (TAS); small molecule metabolic process (TAS); transcription initiation from RNA polymerase II promoter (ISS)
GO component: histone methyltransferase complex (IDA); intracellular membrane-bounded organelle (IDA); nucleoplasm (TAS); nucleus (IDA); transcription factor complex (TAS)
Domains: Nuclear receptor coactivator 6